Organism: Mus musculus

Receptors in cell-cell communication lists:
Gabbr1 (Gamma-aminobutyric acid type B receptor subunit 1): listed by CellChatDB v2; GABA-B signalling; non-protein signaling; PMID 32871173, 30541966
Gabbr2 (Gamma-aminobutyric acid type B receptor subunit 2): listed by CellChatDB v2; GABA-B signalling; non-protein signaling; PMID 32871173, 30541966
Gabra1+Gabrb2: listed by CellChatDB v2; GABA-A signalling; non-protein signaling; PMID 34417930, 23038269
Gabra1+Gabrb2+Gabrd: listed by CellChatDB v2; GABA-A signalling; non-protein signaling; PMID 34417930, 23038269
Gabra1+Gabrb2+Gabrg2: listed by CellChatDB v2; GABA-A signalling; non-protein signaling; PMID 34417930, 23038269
Gabra1+Gabrb3: listed by CellChatDB v2; GABA-A signalling; non-protein signaling; PMID 34417930, 23038269
Gabra1+Gabrb3+Gabrg2: listed by CellChatDB v2; GABA-A signalling; non-protein signaling; PMID 34417930, 23038269
Gabra2+Gabrb3+Gabrg2: listed by CellChatDB v2; GABA-A signalling; non-protein signaling; PMID 34417930, 23038269
Gabra3+Gabrb3+Gabre: listed by CellChatDB v2; GABA-A signalling; non-protein signaling; PMID 34417930, 23038269
Gabra3+Gabrb3+Gabrg2: listed by CellChatDB v2; GABA-A signalling; non-protein signaling; PMID 34417930, 23038269
Gabra3+Gabrb3+Gabrq: listed by CellChatDB v2; GABA-A signalling; non-protein signaling; PMID 34417930, 23038269
Gabra4+Gabrb2+Gabrd: listed by CellChatDB v2; GABA-A signalling; non-protein signaling; PMID 34417930, 23038269
Gabra4+Gabrb3+Gabrd: listed by CellChatDB v2; GABA-A signalling; non-protein signaling; PMID 34417930, 23038269
Gabra4+Gabrb3+Gabrg2: listed by CellChatDB v2; GABA-A signalling; non-protein signaling; PMID 34417930, 23038269
Gabra5+Gabrb3+Gabrg2: listed by CellChatDB v2; GABA-A signalling; non-protein signaling; PMID 34417930, 23038269
Gabra6+Gabrb3+Gabrd: listed by CellChatDB v2; GABA-A signalling; non-protein signaling; PMID 34417930, 23038269
Gabra6+Gabrb3+Gabrg2: listed by CellChatDB v2; GABA-A signalling; non-protein signaling; PMID 34417930, 23038269

Ligand: Slc32a1+Gad2